Reaction: NAD+ + 5alpha-Androstane-3alpha-ol-17-one <-> 5alpha-Androstane-3,17-dione + NADH (SABIO-RK)

Comamonas testosteroni: 3alpha-hydroxysteroid dehydrogenase (B-specific) (EC 1.1.1.50).
  - NAD+ + 5alpha-Androstane-3alpha-ol-17-one => 5alpha-Androstane-3,17-dione + NADH; rate law Michaelis-Menten; recombinant; pH 10.5, 25 °C; kcat/Km(5alpha-Androstane-3alpha-ol-17-one) 5.8e+07 ± 4e+06 M^-1 s^-1, Km(5alpha-Androstane-3alpha-ol-17-one) 5.5e-06 ± 6e-07 M, kcat 318 ± 13 s^-1, concentration(NAD+) 0.001 M